A biochemical reaction

Equation:
6-Mercaptopurine + S-Adenosyl-L-methionine <=> 6-Methylmercaptopurine + S-Adenosyl-L-homocysteine

Compounds:
* S-Adenosyl-L-methionine (C00019, C15H22N6O5S)
* S-Adenosyl-L-homocysteine (C00021, C14H20N6O5S)
* 6-Mercaptopurine (C02380, C5H4N4S)
* 6-Methylmercaptopurine (C16614, C6H6N4S)

Substrate-product pairs:
* S-Adenosyl-L-methionine / S-Adenosyl-L-homocysteine (RC00003)
* 6-Mercaptopurine / 6-Methylmercaptopurine (RC02277)

Pathways:
* Drug metabolism - other enzymes (map00983)

This reaction is S-adenosyl-L-methionine:6-mercaptopurin S-methyltransferase.
KEGG reaction R08236

Enzymes:
* thiopurine S-methyltransferase (EC 2.1.1.67)

Orthologs:
* thiopurine S-methyltransferase (TPMT, tpmT, K00569): human TPMT

Cross-references:
* RHEA: 12612
